MNXR163330: Pcholpf160160tg

Reaction: Phosphatidyl choline(plasmodium,C16:0,C16:0) [side 1] = Phosphatidyl choline(plasmodium,C16:0,C16:0) [side 2]
Mass and charge balanced. Transport between compartments.
Compounds:
- Phosphatidyl choline(plasmodium,C16:0,C16:0) (MNXM1093825; biggM:pchol_pf_16_0_16_0)

The same reaction in each source database:
- BiGG pchol_pf_16_0_16_0tg (Pcholpf160160tg): Phosphatidyl choline(plasmodium,C16:0,C16:0) [Golgi] = Phosphatidyl choline(plasmodium,C16:0,C16:0) [cytosol]
